MNXR160484: 1-Eicosatrienoylglycerophosphoethanolamine (Delta 11, 14, 17), Lpe (20:3)

Reaction: H(+) [side 1] + ADP [side 1] + 1-Eicosatrienoylglycerophosphoethanolamine (Delta 11, 14, 17), Lpe (20:3) [side 2] + phosphate [side 1] = ATP [side 1] + 1-Eicosatrienoylglycerophosphoethanolamine (Delta 11, 14, 17), Lpe (20:3) [side 1] + H2O [side 1]
Mass and charge balanced. Transport between compartments.

The same reaction in each source database:
- BiGG PE203_HSABCt (1-Eicosatrienoylglycerophosphoethanolamine (Delta 11, 14, 17), Lpe (20:3)): ADP C10H12N5O10P2 [cytosol] + H+ [cytosol] + Phosphate [cytosol] + 1-Eicosatrienoylglycerophosphoethanolamine (Delta 11, 14, 17), Lpe (20:3) [extracellular] = ATP C10H12N5O13P3 [cytosol] + H2O H2O [cytosol] + 1-Eicosatrienoylglycerophosphoethanolamine (Delta 11, 14, 17), Lpe (20:3) [cytosol]
